L-fucose degradation in Escherichia coli O127:H6 (strain E2348/69 / EPEC)

Class: Carbohydrate degradation

Sub-pathway: L-lactaldehyde and glycerone phosphate from L-fucose
Step 1 of 3: L-fucose isomerase, gene fucI (E2348C_3069), UniProt B7UHL8, EC 5.3.1.25
  L-fucose = L-fuculose [RHEA:17233]
  Cofactors: Mn(2+)
  Location: Cytoplasm
  Evidence for the pathway: by sequence model
